istradefylline
Rattus norvegicus, Comparative Toxicogenomics Database, MeSH C111599

Istradefylline results in decreased expression of mRNA:
- Penk (PMID 12614340)

Interactions in context:
- istradefylline inhibits the reaction [Pimozide results in increased expression of FOS protein] (PMID 19467297)
- istradefylline inhibits the reaction [Levodopa affects the phosphorylation of GRIA1 protein] (PMID 14637099)

Effects on cell and tissue processes:
- istradefylline results in increased adult locomotory behavior (PMID 21752341, 21867705)
- Rimonabant inhibits the reaction [istradefylline results in increased adult locomotory behavior] (PMID 21752341)
- istradefylline inhibits the reaction [(3R)-((2,3-dihydro-5-methyl-3-((4-morpholinyl)methyl)pyrrolo-(1,2,3-de)-1,4-benzoxazin-6-yl)(1-naphthalenyl))methanone results in decreased synaptic signaling], in Brain (PMID 26526685)
